Reactions and enzymes of one metabolic pathway
- amorpha-4,11-diene synthase (EC 4.2.3.24): (2E,6E)-farnesyl diphosphate = amorpha-4,11-diene + diphosphate
   note: natural substrates
   ids: KEGG R07630; MetaCyc RXN-8046; BRENDA BR48696
- 2-alkenal reductase [NAD(P)+] (EC 1.3.1.74) [Homo sapiens PTGR1; Mus musculus Ptgr1; Arabidopsis thaliana AER, P2]; artemisinic aldehyde DELTA11(13)-reductase (EC 1.3.1.92): (11R)-dihydroartemisinic aldehyde + NADP+ = artemisinic aldehyde + NADPH + H+
   note: natural substrates
   ids: MetaCyc RXN-8053; BRENDA BR50092,BS404367
- no enzyme assigned: (11R)-dihydroartemisinic aldehyde + reduced [NADPH-hemoprotein reductase] + dioxygen = dihydroartemisinate + oxidized [NADPH-hemoprotein reductase] + H2O + H+
   note: natural substrates, generic, protein
   ids: MetaCyc RXN-8055
- no enzyme assigned; spontaneous reaction (EC 0.0.0.0): artemisinate + dioxygen + H+ = (-)-arteannuin B + H2O
   note: natural substrates
   ids: MetaCyc RXN-20257; BRENDA BR53094
- no enzyme assigned: artemisinic aldehyde + reduced [NADPH-hemoprotein reductase] + dioxygen = artemisinate + oxidized [NADPH-hemoprotein reductase] + H2O + H+
   note: A heme-thiolate protein (P-450). Cloned from |FRAME: TAX-35608|. Part of the biosynthetic pathway of artemisinin.; natural substrates, generic, protein
   ids: MetaCyc RXN-12314
- no enzyme assigned: (+)-amorpha-4,11-diene + dioxygen + reduced [NADPH-hemoprotein reductase] = artemisinic alcohol + oxidized [NADPH-hemoprotein reductase] + H2O
   note: A heme-thiolate protein (P-450). Cloned from |FRAME: TAX-35608|. Part of the biosynthetic pathway of artemisinin. Part of the overall reaction EC 1.14.13.158; natural substrates, generic, protein
   ids: MetaCyc RXN-8050
- no enzyme assigned: artemisinic alcohol + dioxygen + reduced [NADPH-hemoprotein reductase] = artemisinic aldehyde + H2O + oxidized [NADPH-hemoprotein reductase]
   note: A heme-thiolate protein (P-450). Cloned from |FRAME: TAX-35608|. Part of the biosynthetic pathway of artemisinin. Part of the overall reaction EC 1.14.13.158; natural substrates, generic, protein
   ids: MetaCyc RXN-8051
- no enzyme assigned: dihydroartemisinate + dioxygen = dihydroartemisinate hydroperoxide
   note: natural substrates
   ids: MetaCyc RXN-8056
- no enzyme assigned: dihydroartemisinate hydroperoxide + dioxygen + H+ = artemisinin + H2O
   note: natural substrates
   ids: MetaCyc RXN-8058
Gene names in square brackets are Swiss-Prot proteins with that EC number.

Pathway: artemisinin and arteannuin B biosynthesis (MetaCyc pathway; reactions matched in BKMS-react)